EC 1.1.5.2: glucose 1-dehydrogenase (PQQ, quinone) (BRENDA) (part 8 of 8)

Renaturation:
- protein dissociation and redimerization of recombinant wild-type and Arg-tagged enzyme, and the mutant H168Q, overview; Acinetobacter calcoaceticus [Igarashi 2004b]
- protein refolding is started on the column during elution in the presence of Ca2+. Refolding is finished by dialysis against 50 mM sodium potassium phosphate buffer pH 7.5 containing 0.003 mM CaCl2 and 0.002 mM pyrroloquinoline quinone. Refolding without Ca2+ and pyrroloquinoline quinone leads to an inactive enzyme; Sorangium cellulosum [Hofer 2011]

Application:
- analysis (apoenzyme is used as a biological test system for the detection of very low amounts of pyrroloquinoline quinone); Klebsiella aerogenes, Pseudomonas aeruginosa [Duine 1983]
- analysis (application of mutant enzyme S231K as a glucose sensor constituent. The mutant has more than 8fold increase in its half-life during the thermal inactivation at 55 C compared with the wild-type enzyme and retains catalytic activity similar to the wild-type enzyme); Acinetobacter calcoaceticus [Sode 2000]
- analysis (because of its high turnover number, PQQ-GDH is proposed as an enzyme label for the development of sensitive electrochemical enzyme-amplified bioaffinity assays. It has, for example, been applied to the amperometric detection of DNA hybrids or sandwich DNA aptamers at the surface of a carbon electrode); Acinetobacter calcoaceticus [Durand 2011]
- analysis (enzyme is used as coupling enzyme for monitoring carbohydrate-transport reactions, the method is particularly suited for determining transport reactions that are not coupled to any form of metabolic energy such as uniport reactions, or for characterizing mutant proteins with a defective energy-coupling mechanism or system with high-affinity constants for sugars); Acinetobacter calcoaceticus [Heuberger 2000]
- analysis (its high stability at high temperature makes this enzyme potentially useful for applications in biosensors or biofuel cells); Thermus thermophilus [Kim 2016]
- biofuel production (construction of a long-life biofuel cell using a hyperthermophilic enzyme. For the cathode, the multicopper oxidase from the hyperthermophilic archaeon Pyrobaculum aerophilum is used, which catalyzes a four-electron reduction, and, for the anode, the PQQ-dependent glucose dehydrogenase from Pyrobaculum aerophilum is used. When the enzymes are used as electrodes, oriented with carbon nanotubes in a highly organized manner, the maximum output is 0.011 mW at 0.2 V. This output can be maintained 70% after 14 days); Pyrobaculum aerophilum [Sakamoto 2015]
- biofuel production (its high stability at high temperature makes this enzyme potentially useful for applications in biosensors or biofuel cells); Thermus thermophilus [Kim 2016]
- biotechnology (a Glucose sensitive biosensor containing GDH immobilized on Prussian blue (PB)-modified graphite electrode is designed. Properties of the biosensor are investigated in the cathodic and anodic response detection regions. It is shown, that anodic response of the biosensor is sum of two signals: direct electron transport from reduced pyrroloquinoline quinine to the electrode and by formation of the pyrroloquinoline quinone-oxygen-Prussion blue-carbon ternary complex. Cathodic response of the biosensor is based on the oxidation of the reduced pyrroloquinoline quinone by Prussian blue-oxygen-Prussian blue complex. Electrochemical regeneration of the enzyme does not produce free hydrogen peroxide); Erwinia sp. [Laurinavicius 2008]
- biotechnology (application as biosensor); Acinetobacter calcoaceticus [Lisdat 2020]
- biotechnology (bioengineering of water-soluble isozyme PQQGDH-B production at industrial level); Escherichia coli [Sode 2002]
- biotechnology (engineering PQQ glucose dehydrogenase with improved substrate specificity); Acinetobacter calcoaceticus [Igarashi 2004a]
- biotechnology (engineering of the soluble enzyme GDH-B to enable the electron transfer to the electrode in absence of artificial electron mediator by mimicking the domain structure of the quinohemoprotein ethanol dehydrogenase from Comamonas testosteroni, which is composed of a PQQ-containing catalytic domain and a cytochrome c domain); Acinetobacter calcoaceticus [Okuda 2004]
- biotechnology (enzyme has a great potential for application as glucose sensor constituent); Acinetobacter calcoaceticus [Tanaka 2005]
- biotechnology (optimization of an expression system using Pichia pastoris for use in industrial level production); Acinetobacter calcoaceticus [Yoshida 2002]
- biotechnology (surface charge engineering of the enzyme for optimization of downstream processing in large scale enzyme production); Acinetobacter calcoaceticus [Koh 2003]
- biotechnology (the enzyme is used for glucose biosensor diagnosis); Acinetobacter calcoaceticus [Ikebukuro 2007b]
- diagnostics (enzyme is industrially used as glucose sensor with high catalytic activity and insensitivity to oxygen); Acinetobacter calcoaceticus [Okuda 2004]
- diagnostics (purified enzyme is immobilized on carbon electrodes modified with 4-ferrocenylphenol, 4-(4-ferrocenylimino-methyl)-phenol, or 4-ferrocenylnitrophenol, for use as glucose biosensors, kinetic behaviour during immobilization); Erwinia sp. [Laurinavicius 2003]
- diagnostics (purified enzyme is immobilized on carbon electrodes modified with 4-ferrocenylphenol, 4-(4-ferrocenylimino-methyl)phenol, or 4-ferrocenylnitrophenol, for use as glucose biosensors, kinetic behaviour during immobilization); Acinetobacter calcoaceticus [Laurinavicius 2003]
- diagnostics (the enzyme is attractive for application in glucose detection in clinic diagnosis and industrial bioprocess controls); Acinetobacter calcoaceticus [Yu 2012]
- medicine (insertion of a calmodulin domain into enzyme results in a selective Ca2+ biosensor that could be used to rapidly measure Ca2+ concentrations in human biological fluids); Acinetobacter calcoaceticus [Guo 2016a]

Names used:
- (PQQ)GDH; Acinetobacter calcoaceticus [Scherbahn 2014]
- aldose sugar dehydrogenase; Escherichia coli [Southall 2006]
- Asd; Escherichia coli [Southall 2006]
- beta-D-glucose:(acceptor) 1-oxidoreductase; Acinetobacter sp. [Ivnitski 2007]
- GCD; Pseudomonas putida [An 2016]
- GDH; Escherichia coli, Erwinia sp., Pseudomonas fluorescens, Pseudomonas aeruginosa, Pyrobaculum aerophilum, Pseudomonas putida, Acinetobacter calcoaceticus [James 2003, Lapenaite 2004, Buch 2008, Laurinavicius 2008, Sakuraba 2010, Sashidhar 2010, An 2016, Babanova 2014]
- GDH-B; Acinetobacter calcoaceticus [Okuda 2004]
- GDH1; Pseudomonas taetrolens [Oh 2020]
- GdhA; Acinetobacter sp. SK2 [Bharwad 2020]
- GDHm; Gluconacetobacter diazotrophicus [Sara-Paez 2015]
- GlcDH; Arthrobacter globiformis [Xue 2015]
- glucose dehydrogenase; Escherichia coli, Acinetobacter calcoaceticus, Pseudomonas fluorescens, Pseudomonas aeruginosa, Erwinia sp. [Yamada 2003, Igarashi 2004b, Igarashi 2003, Mustafa 2008a, Buch 2008, Laurinavicius 2008]
- glucose dehydrogenase Amano 5; Acinetobacter sp. [Ivnitski 2007]
- m-GDH; Erwinia sp., Gluconacetobacter diazotrophicus, Acinetobacter calcoaceticus [Laurinavicius 2003, Lisdat 2020]
- membrane glucose dehydrogenase; Escherichia coli [James 2003]
- membrane-bound glucose dehydrogenase; Escherichia coli, Gluconacetobacter diazotrophicus [Mustafa 2008a, Mustafa 2008b, Sara-Paez 2015]
- membrane-bound PQQ-dependent glucose dehydrogenase; Gluconobacter oxydans [Meyer 2013]
- mGDH; Escherichia coli, Gluconobacter oxydans, Pantoea ananatis, Acinetobacter sp. SK2 [Yamada 2003, Mustafa 2008a, Mustafa 2008b, Meyer 2013, Andreeva 2011, Bharwad 2020]
- PQQ GDH; Sorangium cellulosum [Hofer 2011]
- PQQ glucose dehydrogenase; Acinetobacter calcoaceticus [Okuda 2004, Igarashi 2004a, Koh 2003, Tanaka 2005, Hamamatsu 2006]
- PQQ-dependent GDH; Erwinia sp., Acinetobacter sp. [Ivanova 2003, Ivnitski 2007]
- PQQ-dependent glucose dehydrogenase; Erwinia sp., Acinetobacter sp., Pantoea ananatis, Acinetobacter calcoaceticus, Acinetobacter sp. SK2 [Ivanova 2003, Lapenaite 2004, Ivnitski 2007, Andreeva 2011, Babanova 2014, Nakashima 2016, Bharwad 2020]
- PQQ-dependent mGDH; Pantoea ananatis [Andreeva 2011]
- PQQ-dependent soluble glucose dehydrogenase; Escherichia coli, Acinetobacter calcoaceticus, Streptomyces coelicolor [Sanchez-Weatherby 2006]
- PQQ-GDH; Acinetobacter calcoaceticus, Erwinia sp., Gluconacetobacter diazotrophicus [Laurinavicius 2003, Durand 2011, Guo 2016a, Guo 2016b, Nakashima 2016, Lisdat 2020]
- PQQ-glucose dehydrogenase; Acinetobacter calcoaceticus, Erwinia sp. [Laurinavicius 2003, Guo 2016a, Guo 2016b]
- PQQ-linked GCD; Sinorhizobium meliloti [Bernardelli 2008]
- PQQ-sGDH; Acinetobacter calcoaceticus [Lau 2007]
- PqqC; Klebsiella pneumoniae [Puehringer 2010]
- PQQGDH; Acinetobacter calcoaceticus, Escherichia coli, Serratia marcescens [Koh 2003, Yoshida 2003, Ikebukuro 2007a, Ikebukuro 2007b, Yu 2012, Ben Farhat 2013]
- PQQGDH-B; Escherichia coli, Acinetobacter calcoaceticus [Sode 2002, Igarashi 2004a, Tanaka 2005, Yoshida 2002, Igarashi 2004b, Igarashi 2003, Hamamatsu 2006]
- pyrroloquinoline quinone dependent glucose dehydrogenase; Sorangium cellulosum, Acinetobacter calcoaceticus [Hofer 2011, Scherbahn 2014]
- pyrroloquinoline quinone glucose dehydrogenase; Acinetobacter calcoaceticus [Yoshida 2002, Ikebukuro 2007a, Guo 2016a]
- pyrroloquinoline quinone-dependent glucose dehydrogenase; Acinetobacter calcoaceticus [Yu 2012]
- QGDH; Serratia marcescens [Fender 2012]
- quinone-dependent glucose dehydrogenase; Pantoea ananatis [Andreeva 2011]
- quinoprotein aldose sugar dehydrogenase; Pyrobaculum aerophilum, Thermus thermophilus [Sakuraba 2010, Kim 2016]
- quinoprotein glucose dehydrogenase; Escherichia coli, Acinetobacter calcoaceticus, Streptomyces coelicolor, Serratia marcescens, Pseudomonas taetrolens [Sanchez-Weatherby 2006, Hamamatsu 2006, Southall 2006, Mustafa 2008b, Fender 2012, Durand 2011, Oh 2020]
- s-GDH; Acinetobacter calcoaceticus [Laurinavicius 2003]
- sGDH; Acinetobacter calcoaceticus, Escherichia coli, Streptomyces coelicolor [Oubrie 2003, Yamada 2003, Reddy 2004, Sanchez-Weatherby 2006, Duine 2016]
- sGDH-PQQ; Acinetobacter calcoaceticus [Stredansky 2013]
- soluble glucose dehydrogenase; Acinetobacter calcoaceticus [Oubrie 2003, Reddy 2004]
- soluble PQQ-dependent glucose dehydrogenase; Acinetobacter calcoaceticus [Stredansky 2013]
- soluble quinoprotein (PQQ-containing) glucose dehydrogenase; Acinetobacter calcoaceticus [Duine 2016]
- Tt_ASD; Thermus thermophilus [Kim 2016]
- water-soluble PQQ glucose dehydrogenase; Escherichia coli [Sode 2002]
- water-soluble pyrroquinoline quinone glucose dehydrogenase; Escherichia coli [Yoshida 2003]

References:
[Duine 1983] Duine, J.A.; Frank, J.; Jongejan, J.A. Detection and determination of pyrroloquinoline quinone, the coenzyme of quinoproteins (1983), Anal. Biochem., 133, 239-243.
[Heuberger 2000] Heuberger, E.H.M.L.; Poolman, B. A spectroscopic assay for the analysis of carbohydrate transport reactions (2000), Eur. J. Biochem., 267, 228-234.
[Sode 2000] Sode, K.; Ootera, T.; Shirahane, M.; Witarto, A.B.; Igarashi, S.; Yoshida, H. Increasing the thermal stability of the water-soluble pyrroloquinoline quinone glucose dehydrogenase by single amino acid replacement (2000), Enzyme Microb. Technol., 26, 491-496.
[Sode 2002] Sode, K.; Igarashi, S.; Morimoto, A.; Yoshida, H. Construction of engineered water-soluble PQQ glucose dehydrogenase with improved substrate specificity (2002), Biocatal. Biotransform., 20, 405-412.
[Okuda 2004] Okuda, J.; Sode, K. PQQ glucose dehydrogenase with novel electron transfer ability (2004), Biochem. Biophys. Res. Commun., 314, 793-797.
[Ivanova 2003] Ivanova, E.V.; Ershov, A.Y.; Laurinavicius, V.; Meskus, R.; Ryabov, A.D. Comparative kinetic study of D-glucose oxidation by ruthenium(III) compounds catalyzed by FAD-dependent glucose oxidase and PQQ-dependent glucose dehydrogenase (2003), Biochemistry, 68, 407-415.
[Oubrie 2003] Oubrie, A. Structure and mechanism of soluble glucose dehydrogenase and other PQQ-dependent enzymes (2003), Biochim. Biophys. Acta, 1647, 143-151.
[Yamada 2003] Yamada, M.; Elias, M.D.; Matsushita, K.; Migita, C.T.; Adachi, O. Escherichia coli PQQ-containing quinoprotein glucose dehydrogenase: its structure comparison with other quinoproteins (2003), Biochim. Biophys. Acta, 1647, 185-192.
[James 2003] James, P.L.; Anthony, C. The metal ion in the active site of the membrane glucose dehydrogenase of Escherichia coli (2003), Biochim. Biophys. Acta, 1647, 200-205.
[Lapenaite 2004] Lapenaite, I.; Kurtinaitiene, B.; Anusevicius, Z.; Sarlauskas, J.; Bachmatova, I.; Marcinkeviciene, L.; Laurinavicius, V.; Ramanavicius, A. Some quinone derivatives as redox mediators for PQQ-dependent glucose dehydrogenase (2004), Biologia (Bratisl. ), 1, 20-22.
[Laurinavicius 2003] Laurinavicius, V.; Razumiene, J.; Kurtinaitiene, B.; Gureviciene, V.; Marcinkeviciene, L.; Bachmatova, I. Comparative characterization of soluble and membrane-bound PQQ-glucose dehydrogenases (2003), Biologia (Bratisl. ), 2, 31-34.
[Igarashi 2004a] Igarashi, S.; Hirokawa, T.; Sode, K. Engineering PQQ glucose dehydrogenase with improved substrate specificity. Site-directed mutagenesis studies on the active center of PQQ glucose dehydrogenase (2004), Biomol. Eng., 21, 81-89.
[Koh 2003] Koh, H.; Igarashi, S.; Sode, K. Surface charge engineering of PQQ glucose dehydrogenase for downstream processing (2003), Biotechnol. Lett., 25, 1695-1701.
[Yoshida 2003] Yoshida, H.; Yagi, Y.; Ikebukuro, K.; Sode, K. Improved substrate specificity of water-soluble pyrroloquinoline quinone glucose dehydrogenase by a peptide ligand (2003), Biotechnol. Lett., 25, 301-305.
[Tanaka 2005] Tanaka, S.; Igarashi, S.; Ferri, S.; Sode, K. Increasing stability of water-soluble PQQ glucose dehydrogenase by increasing hydrophobic interaction at dimeric interface (2005), BMC Biochem., 6, 1.
[Yoshida 2002] Yoshida, H.; Araki, N.; Tomisaka, A.; Sode, K. Secretion of water soluble pyrroloquinoline quinone glucose dehydrogenase by recombinant Pichia pastoris (2002), Enzyme Microb. Technol., 30, 312-318.
[Reddy 2004] Reddy, S.Y.; Bruice, T.C. Mechanism of glucose oxidation by quinoprotein soluble glucose dehydrogenase: insights from molecular dynamics studies (2004), J. Am. Chem. Soc., 126, 2431-2438.
[Igarashi 2004b] Igarashi, S.; Sode, K. Construction and characterization of heterodimeric soluble quinoprotein glucose dehydrogenase (2004), J. Biochem. Biophys. Methods, 61, 331-338.
[Igarashi 2003] Igarashi, S.; Sode, K. Stabilization of quaternary structure of water-soluble quinoprotein glucose dehydrogenase (2003), Mol. Biotechnol., 24, 97-104.
[Sanchez-Weatherby 2006] Sanchez-Weatherby, J.; Southall, S.; Oubrie, A. Crystallization of quinoprotein glucose dehydrogenase variants and homologues by microseeding (2006), Acta Crystallogr. Sect. F, 62, 518-521.
[Hamamatsu 2006] Hamamatsu, N.; Suzumura, A.; Nomiya, Y.; Sato, M.; Aita, T.; Nakajima, M.; Husimi, Y.; Shibanaka, Y. Modified substrate specificity of pyrroloquinoline quinone glucose dehydrogenase by biased mutation assembling with optimized amino acid substitution (2006), Appl. Microbiol. Biotechnol., 73, 607-617.
[Southall 2006] Southall, S.M.; Doel, J.J.; Richardson, D.J.; Oubrie, A. Soluble aldose sugar dehydrogenase from Escherichia coli: a highly exposed active site conferring broad substrate specificity (2006), J. Biol. Chem., 281, 30650-30659.
[Lau 2007] Lau, C.; Borgmann, S.; Maciejewska, M.; Ngounou, B.; Gruendler, P.; Schuhmann, W. Improved specificity of reagentless amperometric PQQ-sGDH glucose biosensors by using indirectly heated electrodes (2007), Biosens. Bioelectron., 22, 3014-3020.
[Ivnitski 2007] Ivnitski, D.; Atanassov, P.; Apblett, C. Direct bioelectrocatalysis of PQQ-dependent glucose dehydrogenase (2007), Electroanalysis, 19, 1562-1568.
[Mustafa 2008a] Mustafa, G.; Ishikawa, Y.; Kobayashi, K.; Migita, C.T.; Elias, M.; Nakamura, S.; Tagawa, S.; Yamada, M. Amino acid residues interacting both with the bound quinone and coenzyme, pyrroloquinoline quinone, in Escherichia coli membrane-bound glucose dehydrogenase (2008), J. Biol. Chem., 283, 22215-22221.
[Ikebukuro 2007a] Ikebukuro, K.; Morita, Y.; Yoshida, W.; Sode, K. Construction of target molecule sensing system using aptameric enzyme subunit based on PQQGDH activity (2007), Nucleic Acids Symp. Ser., 51, 401-402.
[Ikebukuro 2007b] Ikebukuro, K.; Takase, M.; Sode, K. Selection of DNA aptamers that inhibit enzymatic activity of PQQGDH and its application (2007), Nucleic Acids Symp. Ser., 51, 403-404.
[Buch 2008] Buch, A.; Archana, G.; Naresh Kumar, G. Metabolic channeling of glucose towards gluconate in phosphate-solubilizing Pseudomonas aeruginosa P4 under phosphorus deficiency (2008), Res. Microbiol., 159, 635-642.
[Mustafa 2008b] Mustafa, G.; Ishikawa, Y.; Kobayashi, K.; Migita, C.T.; Tagawa, S.; Yamada, M. Function of a bound ubiquinone in Escherichia coli quinoprotein glucose dehydrogenase (2008), Biofactors, 32, 23-29.
[Laurinavicius 2008] Laurinavicius, V.; Kurtinaitiene, B.; Stankeviciute, R. Behavior of PQQ glucose dehydrogenase on Prussian blue-modified carbon electrode (2008), Electroanalysis, 20, 1391-1395.
[Bernardelli 2008] Bernardelli, C.; Luna, M.; Galar, M.; Boiardi, J. Symbiotic phenotype of a membrane-bound glucose dehydrogenase mutant of Sinorhizobium meliloti (2008), Plant Soil, 313, 217-225.
[Sakuraba 2010] Sakuraba, H.; Yokono, K.; Yoneda, K.; Watanabe, A.; Asada, Y.; Satomura, T.; Yabutani, T.; Motonaka, J.; Ohshima, T. Catalytic properties and crystal structure of quinoprotein aldose sugar dehydrogenase from hyperthermophilic archaeon Pyrobaculum aerophilum (2010), Arch. Biochem. Biophys., 502, 81-88.
[Sashidhar 2010] Sashidhar, B.; Inampudi, K.K.; Guruprasad, L.; Kondreddy, A.; Gopinath, K.; Podile, A.R. Highly conserved Asp-204 and Gly-776 are important for activity of the quinoprotein glucose dehydrogenase of Escherichia coli and for mineral phosphate solubilization (2010), J. Mol. Microbiol. Biotechnol., 18, 109-119.
[Hofer 2011] Hofer, M.; Boensch, K.; Greiner-Stoeffele, T.; Ballschmiter, M. Characterization and engineering of a novel pyrroloquinoline quinone dependent glucose dehydrogenase from Sorangium cellulosum So ce56 (2011), Mol. Biotechnol., 47, 253-261.
[Fender 2012] Fender, J.E.; Bender, C.M.; Stella, N.A.; Lahr, R.M.; Kalivoda, E.J.; Shanks, R.M. Serratia marcescens quinoprotein glucose dehydrogenase activity mediates medium acidification and inhibition of prodigiosin production by glucose (2012), Appl. Environ. Microbiol., 78, 6225-6235.
[Meyer 2013] Meyer, M.; Schweiger, P.; Deppenmeier, U. Effects of membrane-bound glucose dehydrogenase overproduction on the respiratory chain of Gluconobacter oxydans (2013), Appl. Microbiol. Biotechnol., 97, 3457-3466.
[Yu 2012] Yu, Y.; Wei, P.; Zhu, X.; Huang, L.; Cai, J.; Xu, Z. High-level production of soluble pyrroloquinoline quinone-dependent glucose dehydrogenase in Escherichia coli (2012), Eng. Life Sci., 12, 574-582.
[Andreeva 2011] Andreeva, I.G.; Golubeva, L.I.; Kuvaeva, T.M.; Gak, E.R.; Katashkina, J.I.; Mashko, S.V. Identification of Pantoea ananatis gene encoding membrane pyrroloquinoline quinone (PQQ)-dependent glucose dehydrogenase and pqqABCDEF operon essential for PQQ biosynthesis (2011), FEMS Microbiol. Lett., 318, 55-60.
[Durand 2011] Durand, F.; Limoges, B.; Mano, N.; Mavre, F.; Miranda-Castro, R.; Saveant, J.M. Effect of substrate inhibition and cooperativity on the electrochemical responses of glucose dehydrogenase. Kinetic characterization of wild and mutant types (2011), J. Am. Chem. Soc., 133, 12801-12809.
[Puehringer 2010] Puehringer, S.; RoseFigura, J.; Metlitzky, M.; Toyama, H.; Klinman, J.P.; Schwarzenbacher, R. Structural studies of mutant forms of the PQQ-forming enzyme PqqC in the presence of product and substrate (2010), Proteins, 78, 2554-2562.
[Sakamoto 2015] Sakamoto, H.; Uchii, T.; Yamaguchi, K.; Koto, A.; Takamura, E.; Satomura, T.; Sakuraba, H.; Ohshima, T.; Suye, S. Construction of a biocathode using the multicopper oxidase from the hyperthermophilic archaeon, Pyrobaculum aerophilum: towards a long-life biobattery (2015), Biotechnol. Lett., 37, 1399-1404.
[Ben Farhat 2013] Ben Farhat, M.; Fourati, A.; Chouayekh, H. Coexpression of the pyrroloquinoline quinone and glucose dehydrogenase genes from Serratia marcescens CTM 50650 conferred high mineral phosphate-solubilizing ability to Escherichia coli (2013), Appl. Biochem. Biotechnol., 170, 1738-1750.
[Stredansky 2013] Stredansky, M.; Monosik, R.; Mastihuba, V.; Sturdik, E. Monitoring of PQQ-dependent glucose dehydrogenase substrate specificity for its potential use in biocatalysis and bioanalysis (2013), Appl. Biochem. Biotechnol., 171, 1032-1041.
[An 2016] An, R.; Moe, L.A. Regulation of pyrroloquinoline quinone-dependent glucose dehydrogenase activity in the model rhizosphere-dwelling bacterium Pseudomonas putida KT2440 (2016), Appl. Environ. Microbiol., 82, 4955-4964.
[Scherbahn 2014] Scherbahn, V.; Putze, M.T.; Dietzel, B.; Heinlein, T.; Schneider, J.J.; Lisdat, F. Biofuel cells based on direct enzyme-electrode contacts using PQQ-dependent glucose dehydrogenase/bilirubin oxidase and modified carbon nanotube materials (2014), Biosens. Bioelectron., 61, 631-638.
[Guo 2016a] Guo, Z.; Johnston, W.A.; Stein, V.; Kalimuthu, P.; Perez-Alcala, S.; Bernhardt, P.V.; Alexandrov, K. Engineering PQQ-glucose dehydrogenase into an allosteric electrochemical Ca(2+) sensor (2016), Chem. Commun. (Camb.), 52, 485-488.
[Babanova 2014] Babanova, S.; Matanovic, I.; Atanassov, P. Quinone-modified surfaces for enhanced enzyme-electrode interactions in pyrroloquinoline-quinone-dependent glucose dehydrogenase anodes (2014), ChemElectroChem, 1, 2017-2028.
[Duine 2016] Duine, J.A.; Strampraad, M.J.; Hagen, W.R.; de Vries, S. The cooperativity effect in the reaction of soluble quinoprotein (PQQ-containing) glucose dehydrogenase is not due to subunit interaction but to substrate-assisted catalysis (2016), FEBS J., 283, 3604-3612.
[Guo 2016b] Guo, Z.; Murphy, L.; Stein, V.; Johnston, W.A.; Alcala-Perez, S.; Alexandrov, K. Engineered PQQ-glucose dehydrogenase as a universal biosensor platform (2016), J. Am. Chem. Soc., 138, 10108-10111.
[Nakashima 2016] Nakashima, Y.; Mizoshita, N.; Tanaka, H.; Nakaoki, Y. Amphiphilic polymer mediators promoting electron transfer on bioanodes with PQQ-dependent glucose dehydrogenase (2016), Langmuir, 32, 12986-12994.
[Xue 2015] Xue, Q.; Wei, Z.; Sun, W.; Cui, F.; Yu, S.; Zhou, Q.; Liu, J. 2-Keto-D-gluconate-yielding membrane-bound D-glucose dehydrogenase from Arthrobacter globiformis C224: purification and characterization (2015), Molecules, 20, 846-862.
[Sara-Paez 2015] Sara-Paez, M.; Contreras-Zentella, M.; Gomez-Manzo, S.; Gonzalez-Valdez, A.A.; Gasca-Licea, R.; Mendoza-Hernandez, G.; Escamilla, J.E.; Reyes-Vivas, H. Purification and characterization of the membrane-bound quinoprotein glucose dehydrogenase of Gluconacetobacter diazotrophicus PAL 5 (2015), Protein J., 34, 48-59.
[Kim 2016] Kim, H.; Wang, J.; Lee, J.; Park, A.; Park, H.; Jeon, S. Biochemical and structural characterization of quinoprotein aldose sugar dehydrogenase from Thermus thermophilus HJ6 Mutational analysis of Tyr156 in the substrate-binding site (2016), Arch. Biochem. Biophys., 608, 20-26 .
[Bharwad 2020] Bharwad, K.; Rajkumar, S. Modulation of PQQ-dependent glucose dehydrogenase (mGDH and sGDH) activity by succinate in phosphate solubilizing plant growth promoting Acinetobacter sp. SK2 (2020), 3 Biotech, 10, 5 .
[Lisdat 2020] Lisdat, F. PQQ-GDH - Structure, function and application in bioelectrochemistry (2020), Bioelectrochemistry, 134, 107496 .
[Oh 2020] Oh, Y.R.; Jang, Y.A.; Lee, S.S.; Kim, J.H.; Hong, S.H.; Han, J.J.; Eom, G.T. Enhancement of lactobionic acid productivity by homologous expression of quinoprotein glucose dehydrogenase in Pseudomonas taetrolens (2020), J. Agric. Food Chem., 68, 12336-12344 .